Aliphatic sulfonates import ATP-binding protein SsuB (ssuB, b0933, UniProt P0AAI1)

Organism: Escherichia coli K-12 MG1655
EC: 7.6.2.14
Location: Cell inner membrane; Peripheral membrane protein
General function: Involved in nucleotide binding
Specific function: Part of the ABC transporter complex SsuABC involved in aliphatic sulfonates import. Responsible for energy coupling to the transport system (Probable)

Reactions
Alkyl Sulfate + Adenosine triphosphate + Water => Adenosine diphosphate + Phosphate + Hydrogen ion + Alkyl Sulfate + ADP
Adenosine triphosphate + Water + Butanesulfonate => Adenosine diphosphate + Phosphate + Hydrogen ion + Butanesulfonate + ADP
Adenosine triphosphate + Water + ethanesulfonate => Hydrogen ion + Phosphate + Adenosine diphosphate + ethanesulfonate + ADP
Adenosine triphosphate + Water + isethionate => Adenosine diphosphate + Hydrogen ion + Phosphate + isethionate + ADP
Adenosine triphosphate + Water + methanesulfonate + Methanesulfonate => Adenosine diphosphate + Phosphate + Hydrogen ion + methanesulfonate + ADP
Cysteine-S-sulfate + Adenosine triphosphate + Water => Cysteine-S-sulfate + Adenosine diphosphate + Phosphate + Hydrogen ion + ADP

Metabolites
ethanesulfonate; isethionate; 3-(N-morpholino)propanesulfonate; Adenosine triphosphate; ADP; Butanesulfonate; Cysteine-S-sulfate; Ethanesulfonate; Hydrogen ion; Isethionic acid; Methanesulfonate; Phosphate; Sulfoacetate; Water

Gene Ontology
Component: cell part; membrane; plasma membrane
Function: adenyl nucleotide binding; adenyl ribonucleotide binding; ATP binding; ATPase activity; binding; catalytic activity; hydrolase activity; hydrolase activity, acting on acid anhydrides; hydrolase activity, acting on acid anhydrides, in phosphorus-containing anhydrides; nucleoside binding; nucleoside-triphosphatase activity; nucleotide binding; purine nucleoside binding; pyrophosphatase activity; transporter activity
Process: establishment of localization; transport

References
PMID 9278503, PMID 7984428, PMID 10781534, PMID 16738553, PMID 3549459, PMID 8905232, PMID 11479697, PMID 10506196